Etv5 (MGI:MGI:1096867)
Organism: Mus musculus
Type: Gene Ontology causal activity model

Annotated activities:
- Etv5 acts causally upstream of or within positive regulation of DNA-templated transcription [PMID 15466854]
- Etv5 acts causally upstream of or within locomotory behavior [PMID 17785180]
- Etv5 acts causally upstream of or within neuromuscular synaptic transmission (occurs in diaphragm) [PMID 17785180]
- Etv5 acts causally upstream of or within skeletal muscle acetylcholine-gated channel clustering (occurs in diaphragm; occurs in cell of skeletal muscle) [PMID 17785180]
- Etv5 acts causally upstream of or within regulation of branching involved in mammary gland duct morphogenesis [PMID 12871699]
- Etv5 acts causally upstream of or within regulation of synapse organization [PMID 17785180]